Additional germination proteins

Organism: Bacillus subtilis 168
Source: SubtiWiki functional category

Genes and their functions:
- csgA (BSU_02070): spore germination
- cwlJ (BSU_02600): spore germination
   product: spore coat protein, cell wall hydrolase
   effectors: activity depends on swsB [PMID 31871031]
   localization: outer edge of the spore cortex [PMID 12177332]; inner spore coat, localization depends on safA, cotE, and gerQ [PMID 31871031, 22171814]
- figP (BSU_24480): spore germination
   product: part of the spoVAF-figP heteromeric ion channel
   reaction: the spoVAF-figP ion channel releases K+ under high pressure conditions [PMID 39835809]
   localization: cell membrane (according to UniProt)
- gdh (BSU_03930): germination
   product: glucose 1-dehydrogenase (NAD)
   EC: 1.1.1.47
   reaction: Beta-D-glucose + NAD(P)+ => D-glucono-1,5-lactone + NAD(P)H (according to UniProt); Beta-D-glucose + NAD+ => D-glucono-1,5-lactone + NADH (according to UniProt)
- gerD (BSU_01550): germination
   product: lipoprotein
   reaction: required for clustering of germinant receptors in the spore inner membrane [PMID 21696470]
   localization: outer surface of the inner spore membrane [PMID 23335419, 21696470]; inner spore membrane, spore coat, cortex, germ cell wall, some GerD is also present in the soluble fraction [PMID 19332816]
- gerE (BSU_28410): regulation of sigK-dependent gene expression
   product: transcriptional regulator (LuxR-FixJ family)
- gerM (BSU_28380): germination (cortex hydrolysis) and sporulation
   product: spoIIQ recruitment factor
   reaction: required for the assembly of the basal platform of the spoIIIAH-spoIIQ transenvelope complex during sporulation [PMID 27381174]; required for the recruitment of spoIIQ to the septal membranes on the forespore side [PMID 27381174]
   localization: lipoprotein, outer forespore membrane, localization depends on spoIIIAH and spoIIQ [PMID 27381174]
- gerPA (BSU_10720): germination
- gerPB (BSU_10710): germination
- gerPC (BSU_10700): germination
- gerPD (BSU_10690): germination
- gerPE (BSU_10680): germination
- gerPF (BSU_10670): germination
- gerQ (BSU_37920): spore Germination
   product: spore coat protein
   modification: cross-linked by yabG and tgl at higher temperatures that induce germination [PMID 16751597]
   localization: inner spore coat  [PMID 19933362]
- gerT (BSU_19490): germination
   product: spore coat protein
   localization: spore coat, first assembled in foci, then spread around the developing spore in a cotE-dependent manner [PMID 17720779]
- gerW (BSU_29500): unknown
   product: germination protein
   modification: phosphorylated on Arg-125 [PMID 31221751]
   localization: in the dormant spore [PMID 23921501]
- gerY (BSU_17320): spore germination
   product: spore coat protein
   localization: Cytoplasm (Homogeneous) [PMID 16479537]; localizes around the developing and mature spore [PMID 39530705]
- gpr (BSU_25540): degradation of SASPs
   product: germination protease (degradation of SASPs)
   reaction: degradation of small, acid-soluble spore proteins (SASPs) [PMID 8478323]; Endopeptidase action with P4 Glu or Asp, P1 preferably Glu > Asp, P1' hydrophobic and P2' Ala (according to UniProt)
   localization: inner spore membrane [PMID 26731423]
- lgt (BSU_34990): lipomodification of lipoproteins
   product: prolipoprotein diacylglyceryl transferase
   EC: 2.4.99.-
   reaction: 1,2-diacyl-sn-glycero-3-phospho-(1'-sn-glycerol) + L-cysteinyl-[prolipoprotein] => H+ + S-1,2-diacyl-sn-glyceryl-L-cysteinyl-[prolipoprotein] + sn-glycerol 1-phosphate (according to UniProt)
   localization: membrane associated [PMID 18763711]
- lipC (BSU_04110): spore germination
   product: spore coat phospholipase B
   reaction: cleaves the fatty acids at the sn-1 and sn-2 positions of phospholipids [PMID 20057119]
   localization: spore coat (basement), localization depends on spoIVA [PMID 22171814, 17220230, 20057119]
- prkC (BSU_15770): regulation of growth and germination in response to muropeptides and Lipid II
   product: protein kinase
   EC: 2.7.11.1
   reaction: phosphorylation of walR on Thr-101 to stimulate its activity [PMID 26102633]; phosphorylates PrkA on Thr-217 [PMID 36041628]; phosphorylation of RodZ in response to lipid II abundance [PMID 36797487]
   effectors: activated by muropeptides [PMID 18984160]; lipid II [PMID 36797487]; gpsB, divIVA, and ezrA are required for stimulation of prkC activity [PMID 25845974]
   modification: phosphorylation on Thr-290 [PMID 17218307], autophosphorylation on multiple threonine residues [PMID 12842463, 20389117]
   localization: inner spore membrane [PMID 18984160]; membrane [PMID 12406230]; division septum [PMID 25845974]
- sleB (BSU_22930): degration of the spore cortex, germination
   product: spore cortex-lytic enzyme
   localization: outer surface of the inner spore membrane [PMID 23335419]
- spoVAD (BSU_23410): likely germination protein
   product: binding protein for DPA
   reaction: maybe involved in spore germination [PMID 22327596]; binding of both DPA(2,6) and Ca(2 )-DPA(2,6) [PMID 22328679]; forms a membrane complex with spoVAC and spoVAEB in vitro [PMID 35654455]; functions like a "plug" for the spoVAC/spoVAEB membrane channel [PMID 35654455]
   localization: cytoplasmic side of the spore inner membrane - that depends on spoVAC/spoVAEB [PMID 35654455, 23335419, 16077113]
- spoVAEA (BSU_23401): spore germination
   product: stage V sporulation germinant protein
   localization: outer surface of the spore's inner membrane [PMID 35322191, 24682327]
- spoVAEB (BSU_23402): spore germination
   product: spore germinant protein
   reaction: forms a membrane channel with spoVAC [PMID 35654455]
   localization: spore inner membrane, complex with spoVAC and spoVAD [PMID 35654455]
- spoVAF (BSU_23390): spore germination
   product: part of the spoVAF-figP heteromeric ion channel
   reaction: the spoVAF-figP ion channel releases K+ under high pressure conditions [PMID 39835809]
   localization: integral inner spore membrane protein [PMID 24682327]
- swsB (BSU_16700): required for spore cortex degradation during germination
   product: muramic-δ-lactam cyclase
   reaction: muramic acid => muramic-δ-lactam + H2O [PMID 40875325]
- tepA (BSU_16790): degradation of SASPs
   product: translocation-enhancing protein TepA
   reaction: degradation of SASPs in germinating spores [PMID 23927687]
   effectors: activity requires ylzJ [PMID 23927687]
   localization: inner spore membrane [PMID 26731423]
- ydgB (BSU_05570): spore germination
- yhcN (BSU_09150): efficient spore germination
   localization: forespore inner membrane (according to UniProt); membrane around foreshores from 3 hrs after onset of Sporulation [PMID 34808342]
- ykvU (BSU_13830): germination at high pressure
   product: spore cortex membrane protein
   localization: forespore membrane (according to UniProt)
- ylaJ (BSU_14800): efficient spore germination
   localization: forespore inner membrane (according to UniProt)
- ylzJ (BSU_16799): control of TepA activity
   product: germination protein
   reaction: the protein is required to allow tepA proteolytic activity otwards SASPs [PMID 23927687]
- yodN (BSU_19670): spore germination
- ypeB (BSU_22920): assembly of sleB
   product: germination protein
   localization: outer surface of the inner spore membrane [PMID 23335419]
- yqeF (BSU_25700): spore germination
- ywcE (BSU_38130): required for spore morphogenesis and germination
   product: holin
   localization: cell membrane [PMID 16159778]; spore core membran [PMID 16159778]; spore outer membran [PMID 16159778]

Parent categories: Lifestyles > Sporulation > Germination
